FEZF2
Organism: Homo sapiens
Identifier: Q8TBJ5
Protein name: Fez family zinc finger protein 2

Regulation collected from pathway and interaction resources:
- TBR1 (T-box brain protein 1) represses transcription of FEZF2 [ExTRI, Pavlidis2021, SIGNOR; PMID 21228164, 21285371]
- PAX6 (Paired box protein Pax-6) represses transcription of FEZF2 [Pavlidis2021; PMID 26138486]

Intercellular roles and location: intracellular